# NDUFA8
Type: protein
Organism: Homo sapiens
Identifier: P51970
Protein name: NADH dehydrogenase [ubiquinone] 1 alpha subcomplex subunit 8

Curated causal relations that act on it:
1. TFEB (Transcription factor EB) increases the expression of NDUFA8 by transcriptional regulation (indirect).
  Evidence (PMID 33176151): Genes responsive to high, sustained levels of nuclear TFEB induced by Torin treatment included CTSF, NPC2, BLOC1S3, and BLOC1S2, which function in lysosomal degradation, transport, and biogenesis; NDUFS4, NDUFA13, NDUFA8, NDUFA1, NDUFB10, and NDUFAF2, subunits of mitochondrial NADH dehydrogenase; PPARG and PPARGC1A, a nuclear receptor and co-factor regulating lipid metabolism; and BHLHE40 and BHLHE41, two transcriptional repressors (Figures 4B and 4D; Table S4).